L-histidine biosynthesis in Xanthomonas euvesicatoria pv. vesicatoria (strain 85-10) (Xanthomonas campestris pv. vesicatoria)

Class: Amino-acid biosynthesis

Sub-pathway: L-histidine from 5-phospho-alpha-D-ribose 1-diphosphate
Step 1 of 9: ATP phosphoribosyltransferase, gene hisG (XCV1874), UniProt Q3BUF8, EC 2.4.2.17
  1-(5-phospho-beta-D-ribosyl)-ATP + diphosphate = 5-phospho-alpha-D-ribose 1-diphosphate + ATP [RHEA:18473]
  Cofactors: Mg(2+)
  Regulation: Feedback inhibited by histidine.
  Location: Cytoplasm
  Evidence for the pathway: by sequence model
Step 4 of 9: 1-(5-phosphoribosyl)-5-[(5-phosphoribosylamino)methylideneamino] imidazole-4-carboxamide isomerase, gene hisA (XCV1879), UniProt Q3BUF3, EC 5.3.1.16
  1-(5-phospho-beta-D-ribosyl)-5-[(5-phospho-beta-D-ribosylamino)methylideneamino]imidazole-4-carboxamide = 5-[(5-phospho-1-deoxy-D-ribulos-1-ylimino)methylamino]-1-(5-phospho-beta-D-ribosyl)imidazole-4-carboxamide [RHEA:15469]
  Location: Cytoplasm
  Evidence for the pathway: by sequence model
Step 5 of 9: Imidazole glycerol phosphate synthase subunit HisF, gene hisF (XCV1880), UniProt Q3BUF2, EC 4.3.2.10
  5-[(5-phospho-1-deoxy-D-ribulos-1-ylimino)methylamino]-1-(5-phospho-beta-D-ribosyl)imidazole-4-carboxamide + L-glutamine = D-erythro-1-(imidazol-4-yl)glycerol 3-phosphate + 5-amino-1-(5-phospho-beta-D-ribosyl)imidazole-4-carboxamide + L-glutamate + H(+) [RHEA:24793]
  Location: Cytoplasm
  Function: IGPS catalyzes the conversion of PRFAR and glutamine to IGP, AICAR and glutamate. The HisF subunit catalyzes the cyclization activity that produces IGP and AICAR from PRFAR using the ammonia provided by the HisH subunit.
  Evidence for the pathway: by sequence model
Step 5 of 9: Imidazole glycerol phosphate synthase subunit HisH, gene hisH (XCV1878), UniProt Q3BUF4, EC 4.3.2.10, 3.5.1.2
  5-[(5-phospho-1-deoxy-D-ribulos-1-ylimino)methylamino]-1-(5-phospho-beta-D-ribosyl)imidazole-4-carboxamide + L-glutamine = D-erythro-1-(imidazol-4-yl)glycerol 3-phosphate + 5-amino-1-(5-phospho-beta-D-ribosyl)imidazole-4-carboxamide + L-glutamate + H(+) [RHEA:24793]
  L-glutamine + H2O = L-glutamate + NH4(+) [RHEA:15889]
  Location: Cytoplasm
  Evidence for the pathway: by sequence model
Step 6 of 9: Histidine biosynthesis bifunctional protein HisB, gene hisB (XCV1877), UniProt Q3BUF5, EC 3.1.3.15, 4.2.1.19
  D-erythro-1-(imidazol-4-yl)glycerol 3-phosphate = 3-(imidazol-4-yl)-2-oxopropyl phosphate + H2O [RHEA:11040]
  L-histidinol phosphate + H2O = L-histidinol + phosphate [RHEA:14465]
  Cofactors: Mg(2+)
  Location: Cytoplasm
  Evidence for the pathway: by sequence model
Step 7 of 9: Histidinol-phosphate aminotransferase, gene hisC (XCV1876), UniProt Q3BUF6, EC 2.6.1.9
  L-histidinol phosphate + 2-oxoglutarate = 3-(imidazol-4-yl)-2-oxopropyl phosphate + L-glutamate [RHEA:23744]
  Cofactors: pyridoxal 5'-phosphate
  Evidence for the pathway: by sequence model
Step 8 of 9: Histidine biosynthesis bifunctional protein HisB, gene hisB (XCV1877), UniProt Q3BUF5, EC 3.1.3.15, 4.2.1.19
  D-erythro-1-(imidazol-4-yl)glycerol 3-phosphate = 3-(imidazol-4-yl)-2-oxopropyl phosphate + H2O [RHEA:11040]
  L-histidinol phosphate + H2O = L-histidinol + phosphate [RHEA:14465]
  Cofactors: Mg(2+)
  Location: Cytoplasm
  Evidence for the pathway: by sequence model
Step 9 of 9: Histidinol dehydrogenase, gene hisD (XCV1875), UniProt Q3BUF7, EC 1.1.1.23
  L-histidinol + 2 NAD(+) + H2O = L-histidine + 2 NADH + 3 H(+) [RHEA:20641]
  Cofactors: Zn(2+)
  Evidence for the pathway: by sequence model
